Protoheme biosynthesis in Acinetobacter baumannii (strain SDF)

Class: Porphyrin-containing compound metabolism

Sub-pathway: protoheme from protoporphyrin-IX
Step 1 of 1: Ferrochelatase, gene hemH (ABSDF3128), UniProt B0VLE0, EC 4.98.1.1
  heme b + 2 H(+) = protoporphyrin IX + Fe(2+) [RHEA:22584]
  Location: Cytoplasm
  Function: Catalyzes the ferrous insertion into protoporphyrin IX.
  Evidence for the pathway: by sequence model
